Pathway figure: Bone marrow fibrosis in primary myelofibrosis: pathogenic mechanisms and the role of TGFB
Paper: Bone marrow fibrosis in primary myelofibrosis: pathogenic mechanisms and the role of TGF-β. Archana Agarwal, et al. Stem Cell Investig. 2016;3:5. PMC4923632, F3
Candidate Homo sapiens genes, from OCR of the figure and alias matching: LAP, ACP2, TGFB1, PICALM, LAP3, PDON2, TGFB2, TGFB3, LARGE1, PLG, ITGA1, ITGA10, ITGA11, ITGA2, ITGA2B, ITGA3, ITGA4, ITGA5, ITGA6, ITGA7, ITGA8, ITGA9, ITGAD, ITGAE, ITGAL, ITGAM, ITGAV, ITGAX, ITGB1, ITGB2, ITGB3, ITGB4, ITGB5, ITGB6, ITGB7, ITGB8, ITGBL1, THBS1, TGFBR2, TGFBR1

Caption: Transforming growth factor beta signaling pathway TGFβ1 latent proteins are present in 2 forms; a small complex consists of TGF-β noncovalently associated with a latency-associated protein (LAP) and a large latent complex in which LAP is linked to latent TGF-β-binding proteins (LTBPs). Integrins, plasmin and thrombospondin 1 (TSP-1) convert the inactive latent complex to the active form by releasing it from LTBP and LAP. The active TGF-β I binds to the type II receptor (TRII) which then recruits, transphosphorylates and binds the type I receptor (TRI). The activated TRI phosphorylates the transcription factors R-Smads (Smad 2/3) which then bind to the common Smad 4. R-Smad/Co-Smad complexes translocate to the nucleus, where they associate with DNA-binding partners and then regulate the transcriptional response of the TGF- β target genes. Inhibitory Smad 6 and 7 repress TGF-β responses.
